# TCN1
Organism: Homo sapiens
Protein name: Transcobalamin-1

Receptors in cell-cell communication lists:
- CD320 (CD320 antigen): listed by LIANA consensus, NicheNet v2, connectomeDB2020; secreted ligand; PMID 27411955